Data on one enzyme class from the literature (BRENDA) (part 2 of 5)
Reaction: NAD+ + [protein]-N6-palmitoyl-L-lysine = nicotinamide + [protein]-L-lysine + 2'-O-palmitoyl-ADP ribose

Inhibitors (-):
- identification of SIRT6 inhibitors that decrease SIRT6 deacetylase activity and evoke coherent biological effects in cells. These inhibitors include a family of compounds with a quinazolinedione-based structure and a family of compounds with salicylate-based structure, with an IC50 for the SIRT6-catalyzed deacetylase activity in the low micromolar range. Relative enzyme activity in presencee of inhibitors compared to control, overview. No inhibition by (9H-fluoren-9-yl)methyl [(2S)-6-[(tert-butoxycarbonyl)amino]-1-(dodecylamino)-1-oxohexan-2-yl]carbamate and tert-butyl [(5S)-5-acetamido-6-(dodecylamino)-6-oxohexyl]carbamate; Homo sapiens [Sociali 2019b]
- nicotinamide insensitivity, IC50: 2.1 mM; Archaeoglobus fulgidus [Fischer 2012]
- not inhibited by linoleic acid, oleic acid, oleoylethanolamide, and myristoylethanolamide; Homo sapiens [Rahnasto-Rilla 2016]
- preparation of the 4-substituited-4,5-dihydropyrrolo[1,2-a]quinoxalines and 4-substituited-pyrrolo[1,2-a]quinoxalines; Homo sapiens [You 2017]
- splitomicin and sirtinol fail to inhibit PfSir2; Plasmodium falciparum [Merrick 2007]
- (4R)-1-[(benzyloxy)carbonyl]-4-hydroxy-L-prolyl-N6-ethanethioyl-N-phenyl-L-lysinamide (0.2 mM, 56% inhibition, substrate: Ac-RYQ(N6-acetyl)K-7-amido-4-methylcoumarin); Homo sapiens [Kokkonen 2014]
- (9H-fluoren-9-yl)methyl(6-acetamido-1-(dodecylamino)-1-oxohexan-2-yl)carbamate; Homo sapiens [Sociali 2019b]
- (9H-fluoren-9-yl)methyl(6-acetamido-1-(dodecylamino)-1-oxohexanyl) carbamate; Homo sapiens [Sociali 2019b]
- 1-(4,5-dihydropyrrolo[1,2-a]quinoxalin-4-yl)naphthalen-2-ol; Homo sapiens [You 2017]
- 1-(tert-butoxycarbonyl)-L-prolyl-N6-ethanethioyl-N-phenyl-L-lysinamide (0.2 mM, 32% inhibition, substrate: Ac-RYQ(N6-acetyl)K-7-amido-4-methylcoumarin); Homo sapiens [Kokkonen 2014]
- 2,4-dioxo-N-(4-(pyridin-3-yloxy)phenyl)-1,2,3,4-tetrahydroquinazoline-6-sulfonamide (i.e. compound Q, a SIRT6 inhibitor with quinazolinedione-like structure, which reduces both SIRT6 deacetylase and deacylase activities); Homo sapiens [Sociali 2019b]
- 2,6-diamino-N-dodecylhexanamide; Homo sapiens [Sociali 2019b]
- 2,6-diamino-N-octadecylhexanamide; Homo sapiens [Sociali 2019b]
- 2-acetamido-6-amino-N-octadecylhexanamide; Homo sapiens [Sociali 2019b]
- 2-acetamido-6-amino-N-tetradecylhexanamide; Homo sapiens [Sociali 2019b]
- 3-morpholinosydnonimine; Homo sapiens [Hu 2015]
- 4-phenyl-4,5-dihydropyrrolo[1,2-a]quinoxaline; Homo sapiens [You 2017]
- 4-phenyl-5-((3-(trifluoromethyl)phenyl)sulfonyl)-4,5-dihydropyrrolo[1,2-a]quinoxaline; Homo sapiens [You 2017]
- 4-phenyl-5-(phenylsulfonyl)-4,5-dihydropyrrolo[1,2-a]quinoxaline; Homo sapiens [You 2017]
- 5-(phenylsulfonyl)-4-(pyridin-3-yl)-4,5-dihydropyrrolo[1,2-a]quinoxaline; Homo sapiens [You 2017]
- 6-chloro-2,3,4,9-tetrahydro-1H-carbazole-1-carboxamide (i.e. EX-527. 0.2 mM, 56% inhibition, substrate: Ac-RYQ(N6-acetyl)K-7-amido-4-methylcoumarin); Homo sapiens [Kokkonen 2014]
- Cl316,243 (a lipolysis drug, interfers with SIRT6); Bos taurus [Hong 2020]
- H2N-AK-(N(epsilon)-thioacetyl-)lysine-LM-COOH (moderate potent inhibitor); Homo sapiens [Liu 2016]
- H2N-HK-(N(epsilon)-thioacetyl-)lysine-LM-COOH (moderate potent inhibitor); Homo sapiens [Liu 2016]
- luteolin (30% inhibition at 0.1 mM); Homo sapiens [Rahnasto-Rilla 2016]
- methyl N2-acetyl-N6-ethanethioyl-L-lysyl-L-alaninate (0.2 mM, 20% inhibition, substrate: Ac-RYQ(N6-acetyl)K-7-amido-4-methylcoumarin); Homo sapiens [Kokkonen 2014]
- N,N'-(6-(octadecylamino)-6-oxohexane-1,5-diyl)diacetamide; Homo sapiens [Sociali 2019b]
- N-[(5S)-5-acetamido-6-(dodecylamino)-6-oxohexyl]-N,N-dimethylmethanaminium; Homo sapiens [Sociali 2019b]
- N2-[(benzyloxy)carbonyl]-N6-ethanethioyl-N-(2-fluorophenyl)-L-lysinamide (0.2 mM, 25% inhibition, substrate: Ac-RYQ(N6-acetyl)K-7-amido-4-methylcoumarin); Homo sapiens [Kokkonen 2014]
- N2-[(benzyloxy)carbonyl]-N6-ethanethioyl-N-[2-(4-methoxyphenyl)-2-oxoethyl]-L-lysinamide (0.2 mM, 48% inhibition, substrate: Ac-RYQ(N6-acetyl)K-7-amino-4-methylcoumarin); Homo sapiens [Kokkonen 2014]
- N2-[(benzyloxy)carbonyl]-N6-ethanethioyl-N-pyridin-3-yl-L-lysinamide (0.2 mM, 54% inhibition, substrate: Ac-RYQ(N6-acetyl)K-7-amido-4-methylcoumarin); Homo sapiens [Kokkonen 2014]
- N2-acetyl-N-dodecyl-L-lysinamide; Homo sapiens [Sociali 2019b]
- N6-ethanethioyl-N-(2-oxo-2-phenylethyl)-N2-(3-phenylpropanoyl)-L-lysinamide (0.2 mM, 20% inhibition, substrate: Ac-RYQ(N6-acetyl)K-7-amido-4-methylcoumarin); Homo sapiens [Kokkonen 2014]
- N6-ethanethioyl-N-phenyl-N2-[3-(pyridin-3-yl)propanoyl]-L-lysinamide (0.2 mM, 18% inhibition, substrate: Ac-RYQ(N6-acetyl)K-7-amido-4-methylcoumarin); Homo sapiens [Kokkonen 2014]
- N6-ethanethioyl-N2-(3-phenylpropanoyl)-L-lysyl-L-alanine (0.2 mM, 20% inhibition, substrate: Ac-RYQ(N6-acetyl)K-7-amido-4-methylcoumarin); Homo sapiens [Kokkonen 2014]
- N6-ethanethioyl-N2-[3-(2-fluorophenyl)propanoyl]-N-pyridin-3-yl-L-lysinamide (0.2 mM, 58% inhibition, substrate: Ac-RYQ(N6-acetyl)K-7-amino-4-methylcoumarin); Homo sapiens [Kokkonen 2014]
- nicotinamide (inhibits the deacetylation of native histones much more effectively than deacetylation of a synthetic substrate); Plasmodium falciparum [Merrick 2007]
- quercetin (0.2 mM, 52% inhibition, substrate: Ac-RYQ(N6-acetyl)K-7-amido-4-methylcoumarin); Homo sapiens [Kokkonen 2014]
- quercetin (38% inhibition at 0.1 mM); Homo sapiens [Rahnasto-Rilla 2016]
- tert-butyl (5-acetamido-6-(octadecylamino)-6-oxohexyl)carbamate; Homo sapiens [Sociali 2019b]
- tert-butyl (5-amino-6-(dodecylamino)-6-oxohexyl)carbamate; Homo sapiens [Sociali 2019b]
- tert-butyl (5-amino-6-(octadecylamino)-6-oxohexyl)carbamate; Homo sapiens [Sociali 2019b]
- trichostatin A (TSA, a potent, zinc-chelating hydroxamate inhibitors of zinc-dependent deacylases, which potently and isoform-specifically inhibits Sirt6. Sirtuin 6 inhibition mechanism, structural basis and interaction analysis, detailed overview. The binding site are nicotinamide pocket and acyl channel, binding kinetics); Homo sapiens [You 2018]

Ki:
- 0.45 mM for trichostatin A (pH 7.5, 25°C); Homo sapiens [You 2018]

IC50:
- 0.0041 mM for luteolin (at pH 8.0 and 37°C); Homo sapiens [Rahnasto-Rilla 2016]
- 0.024 mM for quercetin (at pH 8.0 and 37°C); Homo sapiens [Rahnasto-Rilla 2016]

KM:
- steady-state kinetic analysis of wild-type and mutant enzymes; Homo sapiens [Klein 2020]
- 0.0009 mM for [histone H3 peptide]-N6-palmitoyl-L-lysine (pH 8.0, 37°C); Homo sapiens [Jiang 2013]
- 0.0012 mM for [histone H3 peptide]-N6-octanoyl-L-lysine (pH 8.0, 37°C); Plasmodium falciparum [Zhu 2012]
- 0.0024 mM for [synthetic tumor necrosis factor alpha peptide]-N6-myristoyl-L-lysine19 (pH 8.0, 37°C); Homo sapiens [Jiang 2013]
- 0.0028 mM for [histone H3 peptide]-N6-acetyl-L-lysine9 (pH 7.5, 37°C, wild-type enzyme, in presence of activator lysophosphatidic acid); Homo sapiens [Klein 2020]
- 0.0034 mM for [histone H3 peptide]-N6-myristoyl-L-lysine (pH 8.0, 37°C); Homo sapiens [Jiang 2013]
- 0.0045 mM for [synthetic tumor necrosis factor alpha peptide]-N6-myristoyl-L-lysine20 (pH 8.0, 37°C); Homo sapiens [Jiang 2013]
- 0.0052 mM for [histone H3 peptide]-N6-acetyl-L-lysine9 (pH 7.5, 37°C, wild-type enzyme, in presence of activator 2-(3-chloro-4-(2,4,6-trichloro-N-(2,4,6-trichlorobenzoyl)benzamido)phenyl)-1,3-dioxoisoindoline-5-carboxylic acid); Homo sapiens [Klein 2020]
- 0.008 mM for [histone H3 peptide]-N6-butyryl-L-lysine (pH 8.0, 37°C); Plasmodium falciparum [Zhu 2012]
- 0.0094 mM for [histone H3 peptide]-N6-acetyl-L-lysine9 (pH 7.5, 37°C, wild-type enzyme, in presence of activator N-linoleoylglycine); Homo sapiens [Klein 2020]
- 0.015 mM for [histone H3 peptide]-N6-acetyl-L-lysine9 (pH 7.5, 37°C, wild-type enzyme, in presence of activator arotinoid acid); Homo sapiens [Klein 2020]
- 0.039 mM for [histone H3 peptide]-N6-acetyl-L-lysine (pH 8.0, 37°C); Plasmodium falciparum [Zhu 2012]
- 0.04 mM for [histone H3 peptide]-N6-octanoyl-L-lysine (pH 8.0, 37°C); Homo sapiens [Jiang 2013]
- 0.2 mM for [histone H3 peptide]-N6-butyryl-L-lysine (pH 8.0, 37°C); Homo sapiens [Jiang 2013]
- 0.22 mM for SKEYFS(N6-acetyl)KQK (pH 7.8, 37°C); Archaeoglobus fulgidus [Fischer 2012]
- 0.232 mM for [histone 3]-N6-acetyl-L-lysine9 (at pH 8.0 and 37°C); Homo sapiens [Rahnasto-Rilla 2016]
- 0.247 mM for [histone H3 peptide]-N6-acetyl-L-lysine9 (pH 7.5, 37°C, wild-type enzyme); Homo sapiens [Klein 2020]
- 0.47 mM for [histone H3 peptide]-N6-acetyl-L-lysine9 (pH 7.5, 37°C, wild-type enzyme, mutant R65A); Homo sapiens [Klein 2020]
- 0.81 mM for [histone H3 peptide]-N6-acetyl-L-lysine (pH 8.0, 37°C); Homo sapiens [Jiang 2013]

kcat:
- 0.0001 s-1 for [histone H3 peptide]-N6-acetyl-L-lysine9 (pH 7.5, 37°C, wild-type enzyme, mutant R65A); Homo sapiens [Klein 2020]
- 0.001 s-1 for [histone H3 peptide]-N6-acetyl-L-lysine (pH 8.0, 37°C); Plasmodium falciparum [Zhu 2012]
- 0.001 s-1 for [histone H3 peptide]-N6-butyryl-L-lysine (pH 8.0, 37°C); Plasmodium falciparum [Zhu 2012]
- 0.001 s-1 for [histone H3 peptide]-N6-octanoyl-L-lysine (pH 8.0, 37°C); Plasmodium falciparum [Zhu 2012]
- 0.002 s-1 for [synthetic tumor necrosis factor alpha peptide]-N6-myristoyl-L-lysine19 (pH 8.0, 37°C); Homo sapiens [Jiang 2013]
- 0.0021 s-1 for [histone H3 peptide]-N6-butyryl-L-lysine (pH 8.0, 37°C); Homo sapiens [Jiang 2013]
- 0.0027 s-1 for [histone H3 peptide]-N6-palmitoyl-L-lysine (pH 8.0, 37°C); Homo sapiens [Jiang 2013]
- 0.0039 s-1 for [histone H3 peptide]-N6-acetyl-L-lysine (pH 8.0, 37°C); Homo sapiens [Jiang 2013]
- 0.0046 s-1 for [histone H3 peptide]-N6-octanoyl-L-lysine (pH 8.0, 37°C); Homo sapiens [Jiang 2013]
- 0.0049 s-1 for [histone H3 peptide]-N6-myristoyl-L-lysine (pH 8.0, 37°C); Homo sapiens [Jiang 2013]
- 0.005 s-1 for [synthetic tumor necrosis factor alpha peptide]-N6-myristoyl-L-lysine20 (pH 8.0, 37°C); Homo sapiens [Jiang 2013]
- 0.01 s-1 for [histone H3 peptide]-N6-myristoyl-L-lysine (pH 8.0, 37°C); Plasmodium falciparum [Zhu 2012]
- 1.1 s-1 for [histone H3 peptide]-N6-acetyl-L-lysine9 (pH 7.5, 37°C, wild-type enzyme); Homo sapiens [Klein 2020]
- 1.5 s-1 for [histone H3 peptide]-N6-acetyl-L-lysine9 (pH 7.5, 37°C, wild-type enzyme, in presence of activator 2-(3-chloro-4-(2,4,6-trichloro-N-(2,4,6-trichlorobenzoyl)benzamido)phenyl)-1,3-dioxoisoindoline-5-carboxylic acid); Homo sapiens [Klein 2020]
- 2.8 s-1 for [histone H3 peptide]-N6-acetyl-L-lysine9 (pH 7.5, 37°C, wild-type enzyme, in presence of activator N-linoleoylglycine); Homo sapiens [Klein 2020]
- 2.8 s-1 for [histone H3 peptide]-N6-acetyl-L-lysine9 (pH 7.5, 37°C, wild-type enzyme, in presence of activator arotinoid acid); Homo sapiens [Klein 2020]
- 3.2 s-1 for [histone H3 peptide]-N6-acetyl-L-lysine9 (pH 7.5, 37°C, wild-type enzyme, in presence of activator lysophosphatidic acid); Homo sapiens [Klein 2020]

kcat/KM:
- 0.00021 mM-1 s-1 for [histone H3 peptide]-N6-acetyl-L-lysine9 (pH 7.5, 37°C, wild-type enzyme, mutant R65A); Homo sapiens [Klein 2020]
- 0.0048 mM-1 s-1 for [histone H3 peptide]-N6-acetyl-L-lysine (pH 8.0, 37°C); Homo sapiens [Jiang 2013]
- 0.01 mM-1 s-1 for [histone H3 peptide]-N6-butyryl-L-lysine (pH 8.0, 37°C); Homo sapiens [Jiang 2013]
- 0.026 mM-1 s-1 for [histone H3 peptide]-N6-acetyl-L-lysine (pH 8.0, 37°C); Plasmodium falciparum [Zhu 2012]
- 0.12 mM-1 s-1 for [histone H3 peptide]-N6-octanoyl-L-lysine (pH 8.0, 37°C); Homo sapiens [Jiang 2013]
- 0.132 mM-1 s-1 for SKEYFS(N6-acetyl)KQK (pH 7.8, 37°C); Archaeoglobus fulgidus [Fischer 2012]
- 0.14 mM-1 s-1 for [histone H3 peptide]-N6-myristoyl-L-lysine (pH 8.0, 37°C); Homo sapiens [Jiang 2013]
- 0.16 mM-1 s-1 for [histone H3 peptide]-N6-butyryl-L-lysine (pH 8.0, 37°C); Plasmodium falciparum [Zhu 2012]
- 0.83 mM-1 s-1 for [synthetic tumor necrosis factor alpha peptide]-N6-myristoyl-L-lysine19 (pH 8.0, 37°C); Homo sapiens [Jiang 2013]
- 0.92 mM-1 s-1 for [histone H3 peptide]-N6-octanoyl-L-lysine (pH 8.0, 37°C); Plasmodium falciparum [Zhu 2012]
- 1.1 mM-1 s-1 for [synthetic tumor necrosis factor alpha peptide]-N6-myristoyl-L-lysine20 (pH 8.0, 37°C); Homo sapiens [Jiang 2013]
- 10 mM-1 s-1 for [histone H3 peptide]-N6-myristoyl-L-lysine (kcat/KM is above 10/s*mM, pH 8.0, 37°C); Plasmodium falciparum [Zhu 2012]
- 1142.9 mM-1 s-1 for [histone H3 peptide]-N6-acetyl-L-lysine9 (pH 7.5, 37°C, wild-type enzyme, in presence of activator lysophosphatidic acid); Homo sapiens [Klein 2020]
- 186.7 mM-1 s-1 for [histone H3 peptide]-N6-acetyl-L-lysine9 (pH 7.5, 37°C, wild-type enzyme, in presence of activator arotinoid acid); Homo sapiens [Klein 2020]
- 288.5 mM-1 s-1 for [histone H3 peptide]-N6-acetyl-L-lysine9 (pH 7.5, 37°C, wild-type enzyme, in presence of activator 2-(3-chloro-4-(2,4,6-trichloro-N-(2,4,6-trichlorobenzoyl)benzamido)phenyl)-1,3-dioxoisoindoline-5-carboxylic acid); Homo sapiens [Klein 2020]
- 297.9 mM-1 s-1 for [histone H3 peptide]-N6-acetyl-L-lysine9 (pH 7.5, 37°C, wild-type enzyme, in presence of activator N-linoleoylglycine); Homo sapiens [Klein 2020]
- 3 mM-1 s-1 for [histone H3 peptide]-N6-palmitoyl-L-lysine (pH 8.0, 37°C); Homo sapiens [Jiang 2013]
- 4.45 mM-1 s-1 for [histone H3 peptide]-N6-acetyl-L-lysine9 (pH 7.5, 37°C, wild-type enzyme); Homo sapiens [Klein 2020]

Function:
- mechanisms of activated lysine deacetylation and enhanced long-chain acyl group removal by SIRT6, structure-activity relationship analysis, overview. Enzyme residue Arg65 is critical for activation by facilitating a conformational step that initiates chemical catalysis. Mechanism of SIRT6-catalyzed deacylation, overview. The substrate acyl-oxygen performs nucleophilic addition on the 1'-carbon of the nicotinamide ribose, resulting in the C1'-O-alkylamidate intermediate and release of nicotinamide. His133 acts as a general base to facilitate the intramolecular nucleophilic attack of the nicotinamide ribose 2'-hydroxyl on the O-alkylamidate carbon, affording the 1',2'-cyclic intermediate. Water-catalyzed hydrolysis of the 1',2'-cyclic intermediate yields the tetrahedral intermediate. Positively charged His133 donates a proton to the imino group of the tetrahedral intermediate, resulting in cleavage of the C-N bond and yielding the final products. O-acyl-ADPr and deacetylated lysine products are released from SIRT6; Homo sapiens [Klein 2020]
- the extended NH2-terminal loop of SIRT6 covers the NAD+- and acyl-substrate binding sites; Homo sapiens [Chang 2020]
- the extended NH2-terminal loop of SIRT6 covers the NAD+- and acyl-substratebinding sites; Mus musculus [Chang 2020]
- evolution (SIRT6 belongs to the mammalian homologues of Sir2 histone NAD+-dependent deacylase family); Homo sapiens [Pan 2016]
- evolution (sirtuin 6 (SIRT6) is a member of the sirtuin family of nicotinamide adenine dinucleotide?dependent protein deacetylases); Homo sapiens [Zhang 2019]
- evolution (sirtuin6 belongs to the Sirtuin family); Homo sapiens [Han 2019]
- evolution (sirtuin6 is a member of the sirtuin family which function as NAD+-dependent deacetylases); Homo sapiens [Cai 2020]
- evolution (sirtuins are an evolutionarily conserved family of proteins originally defined as the class III histone deacetylases (HDACs). The sirtuin family of proteins share a conserved central catalytic domain and the ability to couple the cleavage of NAD+ to the removal of an acyl group from the epsilon-amino group of lysines. Each family member (SIRT1-7) contains variable N-terminal and C-terminal domains and has diverse subcellular localization and function); Homo sapiens [Klein 2020]
- evolution (there are seven evolutionarily conserved mammalian sirtuins (SIRT1-7) distributed to different compartments of the cell. They possess different deacylation activities to post-translationally modulate functions of their targets influencing major cellular pathways. SIRT6 is associated with chromatin and possesses histone deacetylase as well as mono-ADP-ribosylase activities, for both of which it needs NAD+ as a co-substrate); Homo sapiens, Mus musculus [Samant 2017]
- malfunction (E-cadherin degradation and invasion, migration induced by SIRT6 overexpression can be rescued by dual mutation of Beclin-1 (inhibition of acetylation), CQ (autophagy inhibitor), and knockdown of Atg7); Homo sapiens [Cai 2020]
- malfunction (Loss of Sirt6 jeopardizes circadian phase. Reduction of Per2 protein level in Sirt6 null cells); Mus musculus [Sun 2019]
- malfunction (SIRT6 activity declines with age, with a concomitant accumulation of DNA damage. SIRT6 and its downstream signaling can be targeted in Alzheimer's disease and age related neurodegeneration. Patients with Alzheimer's disease show a remarkable reduction in SIRT6 at both protein and mRNA levels, with further reduction with increased severity of Braak stages. SIRT6KO cells are more sensitive to apoptosis, prevented by GSK3 or ATM inhibition); Homo sapiens [Kaluski 2017]
- malfunction (SIRT6 activity declines with age, with a concomitant accumulation of DNA damage. SIRT6 knockout mice exhibit an accelerated aging phenotype and die prematurely. Brain-specific SIRT6-deficient mice survive, but present behavioral defects with major learning impairments by 4 months of age. Moreover, the brains of these mice show increased signs of DNA damage, cell death and hyperphosphorylated Tau, a critical mark in several neurodegenerative diseases); Mus musculus [Kaluski 2017]
- malfunction (SIRT6 deficiency causes major retinal transmission defects concomitant to changes in expression of glycolytic genes and glutamate receptors, as well as elevated levels of apoptosis in inner retina cells); Homo sapiens [Silberman 2014]
- malfunction (SIRT6 depletion in cardiac as well as skeletal muscle cells promotes myostatin (Mstn) expression. Upregulation of other factors implicated in muscle atrophy, such as angiotensin-II, activin and Acvr2b, in SIRT6 depleted cells is observed. Effect of SIRT6 deficiency on cardiac expression of muscle-atrophy related genes. Phenotype, detailed overview); Homo sapiens [Samant 2017]
- malfunction (SIRT6 depletion in cardiac as well as skeletal muscle cells promotes myostatin (Mstn) expression. Upregulation of other factors implicated in muscle atrophy, such as angiotensin-II, activin and Acvr2b, in SIRT6 depleted cells is observed. SIRT6-KO mice show degenerated skeletal muscle phenotype with significant fibrosis, an effect consistent with increased levels of Mstn. SIRT6 overexpression downregulates the cytokine (TNFalpha-IFNgamma)-induced Mstn expression in C2C12 cells, and promotes myogenesis. SIRT6 overexpression mitigates atrophic effect of tumor-induced cytokines in C2C12 cells. Effect of SIRT6 deficiency on cardiac expression of muscle-atrophy related genes. Phenotype, detailed overview); Mus musculus [Samant 2017]
- malfunction (SIRT6 depletion in cardiac fibroblasts results in increased cell proliferation and extracellular matrix deposition as well as significantly higher expression of alpha-smooth muscle actin, the classical marker of myofibroblast differentiation, and increased formation of focal adhesions. Notably, SIRT6 depletion further exacerbates angiotensin IIinduced myofibroblast differentiation); Rattus norvegicus [Tian 2015]
- malfunction (SIRT6 knockdown inhibits growth and clonogenic survival of A-375 and Hs-294T human melanoma cell lines, SIRT6 knockdown inhibits proliferation and colony formation in melanoma cells. SIRT6 knockdown results in an enhanced accumulation of cells in G0/G1 phase in both A-375 and Hs-294T human melanoma cell lines, it induces G1-phase arrest and senescence-like phenotypes in human melanoma cells. Modulations in autophagy-related genes are associated with the antiproliferative response of SIRT6 inhibition. Phenotype, overview); Homo sapiens [Garcia-Peterson 2017]
- malfunction (SIRT6 knockout (KO) cells show neither damage-induced telomere movement nor chromatin decondensation at damaged telomeres, while both are observed in wild-type cells. A Deacetylation mutant of SIRT6 increases damage-induced telomeric movement in SIRT6 KO cells as well as wild-type SIRT6); Homo sapiens [Gao 2018]
- malfunction (SIRT6 knockout human mesenchymal stem cells (hMSCs) exhibit accelerated functional decay, a feature distinct from typical premature cellular senescence. Rather than compromised chromosomal stability, SIRT6-null hMSCs are predominately characterized by dysregulated redox metabolism and increased sensitivity to the oxidative stress. SIRT6 forms a protein complex with both nuclear factor erythroid 2-related factor 2 (NRF2) and RNA polymerase II, which is required for the transactivation of NRF2-regulated antioxidant genes, including heme oxygenase 1 (HO-1). Overexpression of HO-1 in SIRT6 null hMSCs rescues premature cellular attrition. SIRT6-/- hMSCs are susceptible to oxidative stress. Reintroduction of wild-type SIRT6, but not of the H133Y mutant into SIRT6-/- hMSCs repress accelerated cellular senescence); Homo sapiens [Pan 2016]
- malfunction (SIRT6 loss suppresses proliferation and epidermal hyperplasia in mouse skin. Skin-specific deletion of SIRT6 in the mouse inhibits skin tumorigenesis); Mus musculus [Ming 2014]
- malfunction (SIRT6 protein levels are not detectable in skeletal muscle (gastrocnemius and soleus) in SIRT6M -/- mice and unchanged in other tissues related to metabolic homeostasis compared with SIRT6flox/flox control mice. Mutant phenotype includes attenuated whole body energy expenditure and weakened exercise performance. Mutant mice show inactive behavior with aging, decreased activity of AMPK and reduced expression of its downstream genes in skeletal muscle of SIRT6 knockout mutant mice. Basal mitochondrial respiration and maximal mitochondrial respiratory capacity increase in C2C12 myotubes overexpressing SIRT6); Mus musculus [Cui 2017]
- malfunction (an inactivating mutation in the histone deacetylase SIRT6 causes human perinatal lethality. The homozygous inactivating mutation D63H in the histone deacetylase SIRT6 results in severe congenital anomalies and perinatal lethality in four affected fetuses. Human induced pluripotent stem cells (iPSCs) derived from D63H homozygous fetuses fail to differentiate into embryoid bodies (EBs), functional cardiomyocytes, and neural progenitor cells due to a failure to repress pluripotent genes. SIRT6 knockout ESCs cultured to form EBs are significantly smaller than their wild-type counterparts. SIRT6 D63H mutant mESCs fail to differentiate into functional cardiomyocyte foci. SIRT6 D63H mutant cardiomyocytes fail to suppress HAND1 expression while exhibiting significantly reduced FBN1 levels when compared with SIRT6 knockout cells); Homo sapiens [Ferrer 2018]
- malfunction (analysis of effects of inhibition of SIRT6 on differentiation and lipid synthesis, and related molecular mechanisms, overview. Overexpression of SIRT6 significantly inhibits the mRNA expression of key adipogenesis genes such as CCAAT enhancer binding protein alpha (CEBPalpha), FABP4, FASN, peroxisome proliferator-activated receptor gamma (PPARgamma), and stearoyl-CoA desaturase (SCD), and promotes the expression of lipolysis genes including lipoprotein lipase (LPL), while interference of SIRT6 obtains the opposite results. The lipolysis drug Cl316,243 interfering with SIRT6 significantly promotes the expression of CEBPalpha, FABP4, FASN, PPARgamma, and SCD, and inhibited the expression of LPL, while overexpression of SIRT6 results in the opposite results); Bos taurus [Hong 2020]
- malfunction (diabetic mice exhibit reduced Sirt6 expression and AMP kinase (AMPK) dephosphorylation accompanied by mitochondrial morphological abnormalities. Hyperglycemia-induced Sirt6 levels are decreased in vivo. Hyperglycemia promotes podocyte mitochondrial dysfunction in mice with diabetic nephropathy (DN)); Mus musculus [Fan 2019]
- malfunction (downregulation of SIRT6 enables forkhead box O3 (FOXO3) upregulation, translocation into the nucleus, and increased expression of its target genes p27 and Bim, which further induce apoptosis. Overexpression of SIRT6, but not enzyme-inactivated mutants, prevents FOXO3 translocation into the nucleus and doxorubicin-induced cell death); Homo sapiens [Hu 2018]
- malfunction (enzyme inactivation in cells leads to histone H3-Lys18 hyperacetylation and aberrant accumulation of pericentric transcripts); Homo sapiens [Tasselli 2016]
- malfunction (enzyme knockout is associated with derepression of Oct4, Sox2 and Nanog, which in turn causes an upregulation of Tet enzymes and elevated production of 5-hydroxymethylcytosine); Mus musculus [Etchegaray 2015]
- malfunction (functionally, SIRT6 D63H mouse embryonic stem cells (mESCs) fail to repress pluripotent gene expression, direct targets of SIRT6, and exhibit an even more severe phenotype than Sirt6-deficient ESCs when differentiated into embryoid bodies (EBs). When terminally differentiated toward cardiomyocyte lineage, D63H mutant mESCs maintain expression of pluripotent genes and fail to form functional cardiomyocyte foci); Mus musculus [Ferrer 2018]
- malfunction (in SIRT6-overexpressing cells, NAD(H) levels are upregulated, as a consequence of NAMPT activation); Homo sapiens [Sociali 2019a]
- malfunction (in vitro, podocytes exposed to high-glucose present with mitochondrial morphological alterations and podocyte apoptosis accompanied by Sirt6 and p-AMPK downregulation. The mitochondrial defects induced by high-glucose are significantly alleviated by Sirt6 plasmid transfection. Sirt6 overexpression simultaneously alleviates high-glucose-induced podocyte apoptosis and oxidative stress, as well as increased AMPK phosphorylation. Increased levels of H3K9ac and H3K56ac induced by high-glucose are attenuated in podocytes transfected with Sirt6 plasmids. Cell apoptosis is significantly ameliorated after the transfection of the Sirt6 plasmid in high-glucose-stimulated podocytes); Homo sapiens [Fan 2019]
- malfunction (inhibiting SIRT6 activity enhances anti-multiple myeloma activity of doxorubicin in vivo); Homo sapiens [Cea 2016]
- malfunction (knock-down of SIRT6 does not sensitize bladder cancer cell lines to DNA damaging drugs); Homo sapiens [Wu 2014]
- malfunction (minute cholesterol crystals (CCs) significantly suppress SIRT6 expression in endothelial cells. The overexpression of SIRT6 can mitigate minute CC-induced endothelial dysfunction. Expression of Nuclear factor erythroid2-related factor2 (Nrf2) is suppressed after minute CC treatment, whereas SIRT6 overexpression reverses this decrease in Nrf2 expression. Nrf2 activation also notably attenuates minute CC-induced endothelial dysfunction. SIRT6 depletion impairs vascular endothelial function and suppresses Nrf2 expression in hyperlipidemic mice); Homo sapiens [Jin 2020]
- malfunction (minute cholesterol crystals (CCs) significantly suppress SIRT6 expression in endothelial cells. The overexpression of SIRT6 can mitigate minute CC-induced endothelial dysfunction. Expression of Nuclear factor erythroid2-related factor2 (Nrf2) is suppressed after minute CC treatment, whereas SIRT6 overexpression reverses this decrease in Nrf2 expression. Nrf2 activation also notably attenuates minute CC-induced endothelial dysfunction. SIRT6 depletion impairs vascular endothelial function and suppresses Nrf2 expression in hyperlipidemic mice. Hearts, livers, spleens, lungs, kidneys and aortas from ecSIRT6-/- mice fed a normal diet do not show obvious pathological differences compared with ecSIRT6+/+ mice. Endothelium-specific SIRT6 knockout further impairs NO synthesis, significantly decreases eNOS activity and suppresses eNOS expression in hyperlipidemic mice. Endothelium-specific SIRT6 knockout further exacerbates endothelial dysfunction in hyperlipidemic mice); Mus musculus [Jin 2020]
- malfunction (overexpression of SIRT6 in astrocytes by itself abrogates the neurotoxic phenotype of amyotrophic lateral sclerosis (ALS) astrocytes. Amyotrophic lateral sclerosis (ALS) is characterized by the progressive degeneration of motor neurons in the spinal cord, brain stem, and motor cortex); Homo sapiens [Harlan 2019]
- malfunction (overexpression of SIRT6 significantly suppresses TGF-beta1-induced myofibroblast differentiation in HFL1 cells. Mutant SIRT6 (H133Y) without histone deacetylase activity fails to inhibit phosphorylation and nuclear translocation of Smad2. Overexpression of wild-type SIRT6 but not the H133Y mutant inhibits the expression of NF-kappaB-dependent genes including interleukin (IL)-1beta, IL-6 and matrix metalloproteinase-9 (MMP-9) induced by TGF-beta1, all of which have been demonstrated to promote myofibroblast differentiation. SIRT6 overexpression suppresses TGF-beta1-induced Smad2 activation); Homo sapiens [Zhang 2019]

Enzyme: EC 2.3.1.B41: protein-long-chain fatty-acyl-lysine deacylase (NAD+).

References:
[Zhu 2012] Zhu, A.Y.; Zhou, Y.; Khan, S.; Deitsch, K.W.; Hao, Q.; Lin, H. Plasmodium falciparum Sir2A preferentially hydrolyzes medium and long chain fatty acyl lysine (2012), ACS Chem. Biol., 7, 155-159.
[Ming 2014] Ming, M.; Han, W.; Zhao, B.; Sundaresan, N.R.; Deng, C.X.; Gupta, M.P.; He, Y.Y. SIRT6 promotes COX-2 expression and acts as an oncogene in skin cancer (2014), Cancer Res., 74, 5925-5933.
[Merrick 2007] Merrick, C.J.; Duraisingh, M.T. Plasmodium falciparum Sir2: an unusual sirtuin with dual histone deacetylase and ADP-ribosyltransferase activity (2007), Eukaryot. Cell, 6, 2081-291.
[Kokkonen 2014] Kokkonen, P.; Rahnasto-Rilla, M.; Mellini, P.; Jarho, E.; Lahtela-Kakkonen, M.; Kokkola, T. Studying SIRT6 regulation using H3K56 based substrate and small molecules (2014), Eur. J. Pharm. Sci., 63, 71-76.
[Wu 2014] Wu, M.; Dickinson, S.I.; Wang, X.; Zhang, J. Expression and function of SIRT6 in muscle invasive urothelial carcinoma of the bladder (2014), Int. J. Clin. Exp. Pathol., 7, 6504-6513.
[Jiang 2013] Jiang, H.; Khan, S.; Wang, Y.; Charron, G.; He, B.; Sebastian, C.; Du, J.; Kim, R.; Ge, E.; Mostoslavsky, R.; Hang, H.C.; Hao, Q.; Lin, H. SIRT6 regulates TNF-alpha secretion through hydrolysis of long-chain fatty acyl lysine (2013), Nature, 496, 110-113.
[Fischer 2012] Fischer, F.; Gertz, M.; Suenkel, B.; Lakshminarasimhan, M.; Schutkowski, M.; Steegborn, C. Sirt5 deacylation activities show differential sensitivities to nicotinamide inhibition (2012), PLoS One, 7, e45098.
[Silberman 2014] Silberman, D.M.; Ross, K.; Sande, P.H.; Kubota, S.; Ramaswamy, S.; Apte, R.S.; Mostoslavsky, R.; PLoS One 9, e98831 (2014) SIRT6 is required for normal retinal function
[Cea 2016] Cea, M.; Cagnetta, A.; Adamia, S.; Acharya, C.; Tai, Y.T.; Fulciniti, M.; Ohguchi, H.; Munshi, A.; Acharya, P.; Bhasin, M.K.; Zhong, L.; Carrasco, R.; Monacelli, F.; Ballestrero, A.; Richardson, P.; Gobbi, M.; Lemoli, R.M.; Munshi, N.; Hideshima, T.; Nencioni, A.; Chauhan, D.; Anderson, K.C. Evidence for a role of the histone deacetylase SIRT6 in DNA damage response of multiple myeloma cells (2016), Blood, 127, 1138-1150.
[Rahnasto-Rilla 2016] Rahnasto-Rilla, M.; Kokkola, T.; Jarho, E.; Lahtela-Kakkonen, M.; Moaddel, R. N-acylethanolamines bind to SIRT6 (2016), ChemBioChem, 17, 77-81.
[Hu 2015] Hu, S.; Liu, H.; Ha, Y.; Luo, X.; Motamedi, M.; Gupta, M.P.; Ma, J.X.; Tilton, R.G.; Zhang, W. Posttranslational modification of Sirt6 activity by peroxynitrite (2015), Free Radic. Biol. Med., 79, 176-185.
[Etchegaray 2015] Etchegaray, J.P.; Chavez, L.; Huang, Y.; Ross, K.N.; Choi, J.; Martinez-Pastor, B.; Walsh, R.M.; Sommer, C.A.; Lienhard, M.; Gladden, A.; Kugel, S.; Silberman, D.M.; Ramaswamy, S.; Mostoslavsky, G.; Hochedlinger, K.; Goren, A.; Rao, A.; Mostoslavsky, R. The histone deacetylase SIRT6 controls embryonic stem cell fate via TET-mediated production of 5-hydroxymethylcytosine (2015), Nat. Cell Biol., 17, 545-557.
[Tasselli 2016] Tasselli, L.; Xi, Y.; Zheng, W.; Tennen, R.I.; Odrowaz, Z.; Simeoni, F.; Li, W.; Chua, K.F. SIRT6 deacetylates H3K18Ac at pericentric chromatin to prevent mitotic errors and cellular senescence (2016), Nat. Struct. Mol. Biol., 23, 434-440.
[Liu 2016] Liu, J.; Zheng, W. Cyclic peptide-based potent human SIRT6 inhibitors (2016), Org. Biomol. Chem., 14, 5928-5935.
[Tian 2015] Tian, K.; Liu, Z.; Wang, J.; Xu, S.; You, T.; Liu, P. Sirtuin-6 inhibits cardiac fibroblasts differentiation into myofibroblasts via inactivation of nuclear factor kappaB signaling (2015), Transl. Res., 165, 374-386.
[Cui 2017] Cui, X.; Yao, L.; Yang, X.; Gao, Y.; Fang, F.; Zhang, J.; Wang, Q.; Chang, Y. SIRT6 regulates metabolic homeostasis in skeletal muscle through activation of AMPK (2017), Am. J. Physiol. Endocrinol. Metab., 313, E493-E505 .
[You 2017] You, W.; Rotili, D.; Li, T.M.; Kambach, C.; Meleshin, M.; Schutkowski, M.; Chua, K.F.; Mai, A.; Steegborn, C. Structural basis of sirtuin 6 activation by synthetic small molecules (2017), Angew. Chem. Int. Ed. Engl., 56, 1007-1011 .
[Hong 2020] Hong, J.; Mei, C.; Abbas Raza, S.; Khan, R.; Cheng, G.; Zan, L. SIRT6 cooperates with SIRT5 to regulate bovine preadipocyte differentiation and lipid metabolism via the AMPKalpha signaling pathway (2020), Arch. Biochem. Biophys., 681, 108260 .
[Sun 2019] Sun, S.; Liu, Z.; Feng, Y.; Shi, L.; Cao, X.; Cai, Y.; Liu, B. Sirt6 deacetylase activity regulates circadian rhythms via Per2 (2019), Biochem. Biophys. Res. Commun., 511, 234-238 .
[Kaluski 2017] Kaluski, S.; Portillo, M.; Besnard, A.; Stein, D.; Einav, M.; Zhong, L.; Ueberham, U.; Arendt, T.; Mostoslavsky, R.; Sahay, A.; Toiber, D. Neuroprotective functions for the histone deacetylase SIRT6 (2017), Cell Rep., 18, 3052-3062 .
[Pan 2016] Pan, H.; Guan, Di; Liu, X.; Li, J.; Wang, L.; Wu5, J.; Zhou1, J.; Zhang, W.; Ren, R.; Zhang, W.; Li, Y.; Yang, J.; Hao, Y.; Yuan, T.; Yuan, G.; Wang, H.; Ju, Z.; Mao, Z.; Li, J.; Qu, J.; Tang, F.; Liu, G.-H. SIRT6 safeguards human mesenchymal stem cells from oxidative stress by coactivating NRF2 (2016), Cell Res., 26, 190-205 .
[Jin 2020] Jin, Z.; Xiao, Y.; Yao, F.; Wang, B.; Zheng, Z.; Gao, H.; Lv, X.; Chen, L.; He, Y.; Wang, W.; Lin, R. SIRT6 inhibits cholesterol crystal-induced vascular endothelial dysfunction via Nrf2 activation (2020), Exp. Cell Res., 387, 111744 .
[Sociali 2019a] Sociali, G.; Grozio, A.; Caffa, I.; Schuster, S.; Becherini, P.; Damonte, P.; Sturla, L.; Fresia, C.; Passalacqua, M.; Mazzola, F.; Raffaelli, N.; Garten, A.; Kiess, W.; Cea, M.; Nencioni, A.; Bruzzone, S. SIRT6 deacetylase activity regulates NAMPT activity and NAD(P)(H) pools in cancer cells (2019), FASEB J., 33, 3704-3717 .
[Harlan 2019] Harlan, B.; Pehar, M.; Killoy, K.; Vargas, M. Enhanced SIRT6 activity abrogates the neurotoxic phenotype of astrocytes expressing ALS-linked mutant SOD1 (2019), FASEB J., 33, 7084-7091 .
[Garcia-Peterson 2017] Garcia-Peterson, L.; Ndiaye, M.; Singh, C.; Chhabra, G.; Huang, W.; Ahmad, N. SIRT6 histone deacetylase functions as a potential oncogene in human melanoma (2017), Genes Cancer, 8, 701-712 .
[Ferrer 2018] Ferrer, C.; Alders, M.; Postma, A.; Park, S.; Klein, M.; Cetinbas, M.; Pajkrt, E.; Glas, A.; van Koningsbruggen, S.; Christoffels, V.; Mannens, M.; Knegt, L.; Etchegaray, J.; Sadreyev, R.; Denu, J.; Mostoslavsky, G.; van Maarle, M.; Mostoslavsky, R. An inactivating mutation in the histone deacetylase SIRT6 causes human perinatal lethality (2018), Genes Dev., 32, 373-388 .
[Fan 2019] Fan, Y.; Yang, Q.; Yang, Y.; Gao, Z.; Ma, Y.; Zhang, L.; Liang, W.; Ding, G. Sirt6 suppresses high glucose-induced mitochondrial dysfunction and apoptosis in podocytes through AMPK activation (2019), Int. J. Biol. Sci., 15, 701-713 .
[Klein 2020] Klein, M.A.; Liu, C.; Kuznetsov, V.I.; Feltenberger, J.B.; Tang, W.; Denu, J.M. Mechanism of activation for the sirtuin 6 protein deacylase (2020), J. Biol. Chem., 295, 1385-1399 .
[Zhang 2019] Zhang, Q.; Tu, W.; Tian, K.; Han, L.; Wang, Q.; Chen, P.; Zhou, X. Sirtuin 6 inhibits myofibroblast differentiation via inactivating transforming growth factor-beta1/Smad2 and nuclear factor-kappaB signaling pathways in human fetal lung fibroblasts (2019), J. Cell. Biochem., 120, 93-104 .
[You 2018] You, W.; Steegborn, C. Structural basis of sirtuin 6 inhibition by the hydroxamate trichostatin A implications for protein deacylase drug development (2018), J. Med. Chem., 61, 10922-10928 .
[Cai 2020] Cai, J.; Liu, Z.; Huang, X.; Shu, S.; Hu, X.; Zheng, M.; Tang, C.; Liu, Y.; Chen, G.; Sun, L.; Liu, H.; Liu, F.; Cheng, J.; Dong, Z. The deacetylase sirtuin 6 protects against kidney fibrosis by epigenetically blocking beta-catenin targetgene expression (2020), Kidney Int., 97, 106-118 .
[Han 2019] Han, L.; Jia, L.; Wu, F.; Huang, C. Sirtuin6 (SIRT6) promotes the EMT of hepatocellular carcinoma by stimulating autophagic degradation of E-cadherin (2019), Mol. Cancer Res., 17, 2267-2280 .
[Sociali 2019b] Sociali, G.; Liessi, N.; Grozio, A.; Caffa, I.; Parenti, M.; Ravera, S.; Tasso, B.; Benzi, A.; Nencioni, A.; Del Rio, A.; Robina, I.; Millo, E.; Bruzzone, S. Differential modulation of SIRT6 deacetylase and deacylase activities by lysine-based small molecules (2019), Mol. Divers., 24, 655-671 .
[Hu 2018] Hu, J.; Deng, F.; Hu, X.; Zhang, W.; Zeng, X.; Tian, X. Histone deacetylase SIRT6 regulates chemosensitivity in liver cancer cells via modulation of FOXO3 activity (2018), Oncol. Rep., 40, 3635-3644 .
[Chang 2020] Chang, A.; Ferrer, C.; Mostoslavsky, R. SIRT6, a mammalian deacylase with multitasking abilities (2020), Physiol. Rev., 100, 145-169 .
[Samant 2017] Samant, S.; Kanwal, A.; Pillai, V.; Bao, R.; Gupta, M. The histone deacetylase SIRT6 blocks myostatin expression and development of muscle atrophy (2017), Sci. Rep., 7, 11744 .
[Gao 2018] Gao, Y.; Tan, J.; Jin, J.; Ma, H.; Chen, X.; Leger, B.; Xu, J.; Spagnol, S.; Dahl, K.; Levine, A.; Liu, Y.; Lan, L. SIRT6 facilitates directional telomere movement upon oxidative damage (2018), Sci. Rep., 8, 5407 .